Pathway figure: A Phylogenomic Analysis of Lichen-Feeding Tiger Moths Uncovers Evolutionary Origins of Host Chemical Sequestration
Paper: A Phylogenomic Analysis of Lichen-Feeding Tiger Moths Uncovers Evolutionary Origins of Host Chemical Sequestration. Clare H. Scott Chialvo, et al. Mol Phylogenet Evol. ;121:23-34. PMC5809314, F4

Caption: Examples of the chemical classes of phenolics identified in our analysis, the metabolic path they arise from, and the coding used for each in the RASP analysis. Acetate-Polymalonate Pathway: β-Orsellinic Acid (A), para-depside (A)-anziac acid, meta-depside (A)-homosekikaic acid, depsone (A)-picrolichenic acid, depsidone (A)-pannarin, dibenzofuran (A)-didymic acid, aliphatic acid (B)-caperatic acid, anthraquinone (C)-solorinic acid, chromone (D)-siphulin, diphenyl ether (E)-micareic acid. Mevalonic Acid Pathway: mono-terpene (F)-β-thujone.
